Pathway figure: Beyond inactivation of the MEN1 gene, additional mutations in other genes may be responsible for acceleration of tumor growth, thus involving a process of multistep tumorigenesis
Paper: Variable clinical expression in patients with a germline MEN1 disease gene mutation: clues to a genotype–phenotype correlation. Cornelis J. Lips, et al. Clinics (Sao Paulo). 2012 Apr;67(Suppl 1):49-56. PMC3328827, F2
Possible Homo sapiens genes, matched automatically to the figure's text: PTEN, RAF1, MTOR, CTNNB1, FOS, JUN, CCND1, MYC

Caption: Beyond inactivation of the MEN1 gene, additional mutations in other genes may be responsible for acceleration of tumor growth, thus involving a process of multistep tumorigenesis. Deregulation of normal neuroendocrine development/differentiation can occur through a range of processes, e.g. activation of the PI3K pathway leads to AKT phosphorylation, triggering a downstream cascade of events. Deregulation of this pathway can occur through several mechanisms: 1) gain of function by oncogenic mutations of PIK3; 2) loss of function of the tumor suppressor PTEN through gene deletion, mutation, micro-RNA expression, or epigenetic silencing; 3) amplification or mutation of AKT isoforms; 4) upstream activation through RTK signalling; 5) downstream loss of the tumor suppressors p18 and p27; 6) increased RAS expression, or activating mutations of RAF, MEK, or ERK, which accelerate cell proliferation. Opportunities for treatment are in blue. NSAIDs = non-steroidal anti-inflammatory drugs; RTK = receptor tyrosine kinase; TZDs = thiazolidinediones.
